HxcW HxcW putative pseudopilin (hxcW, PA0677)

Organism: Pseudomonas aeruginosa PAO1
Location: Unknown
General function: protein secretion by the type II secretion system
Specific function: protein transporter activity

Gene Ontology
Component: type II protein secretion system complex
Function: protein transporter activity
Process: protein secretion by the type II secretion system